Ortholog: xylem cysteine proteinase
KEGG ortholog K16290
Symbol: XCP
EC: 3.4.22.-

## Functional classification
  KEGG Orthology (KO) > Brite Hierarchies > Protein families: metabolism > Peptidases and inhibitors
  Peptidases and inhibitors > Cysteine peptidases > Family C1: papain family

## Genes in model organisms
  Arabidopsis thaliana (thale cress): XCP2, XCP1
  Oryza sativa japonica (Japanese rice): 4323845, 4330517, 4337582

## References
  Funk V et al. The Arabidopsis xylem peptidase XCP1 is a tracheary element vacuolar protein that may be a papain ortholog. Plant Physiol 128:84-94 (2002) PMID:11788755
